Fermt2: innate immunity interactions
Curated in InnateDB. Organism: Mus musculus.

Eed interacts with Fermt2 (physical association). coimmunoprecipitation, stem cell, embryo, PMID 24457600; affinity chromatography technology, PMID 24457600